EC 4.1.1.93: pyrrole-2-carboxylate decarboxylase (BRENDA)
Reaction: pyrrole-2-carboxylate + H2O = Pyrrole + HCO3-
Class: Lyases > Carbon-carbon lyases > Carboxy-lyases

Omura, H.; Wieser, M.; Nagasawa, T. Pyrrole-2-carboxylate decarboxylase from Bacillus megaterium PYR2910, an organic-acid-requiring enzyme (1998), Eur. J. Biochem., 253, 480-484.
Organisms: Priestia megaterium, Priestia megaterium PYR2910
Substrates and products: pyrrole-2-carboxylate -> pyrrole + CO2 (the enzyme catalyses both the carboxylation and decarboxylation reactions. However, while bicarbonate is the preferred substrate for the carboxylation reaction, decarboxylation produces carbon dioxide) [Priestia megaterium, Priestia megaterium PYR2910]
Activators (+): acetate (if a carboxylic acid, such as acetate, is omitted from the reaction using the pure enzyme, no enzyme activity is found. As soon as a carboxylic acid is added, the decarboxylation starts immediately. The enzyme activity is increased with the number of carbon atoms, rising from formate to butyrate. Above four carbon atoms, the activity decreases. Pimelate, butyrate and propionate are the strongest activators) [Priestia megaterium]; Butyrate (if a carboxylic acid, such as acetate, is omitted from the reaction using the pure enzyme, no enzyme activity is found. As soon as a carboxylic acid is added, the decarboxylation starts immediately. The enzyme activity is increased with the number of carbon atoms, rising from formate to butyrate. Above four carbon atoms, the activity decreases. Pimelate, butyrate and propionate are the strongest activators) [Priestia megaterium]; formate (if a carboxylic acid, such as acetate, is omitted from the reaction using the pure enzyme, no enzyme activity is found. As soon as a carboxylic acid is added, the decarboxylation starts immediately. The enzyme activity is increased with the number of carbon atoms, rising from formate to butyrate. Above four carbon atoms, the activity decreases. Pimelate, butyrate and propionate are the strongest activators) [Priestia megaterium]; pimelate (if a carboxylic acid, such as acetate, is omitted from the reaction using the pure enzyme, no enzyme activity is found. As soon as a carboxylic acid is added, the decarboxylation starts immediately. The enzyme activity is increased with the number of carbon atoms, rising from formate to butyrate. Above four carbon atoms, the activity decreases. Pimelate, butyrate and propionate are the strongest activators) [Priestia megaterium]; propionate (if a carboxylic acid, such as acetate, is omitted from the reaction using the pure enzyme, no enzyme activity is found. As soon as an carboxylic acid is added, the decarboxylation starts immediately. The enzyme activity is increased with the number of carbon atoms, rising from formate to butyrate. Above four carbon atoms, the activity decreases. Pimelate, butyrate and propionate are the strongest activators) [Priestia megaterium]
Inhibitors (-): 3-methyl-2-benzothiazolinonehydrazone (1 mM, 26% inhibition) [Priestia megaterium]; 5,5'-dithiobis(2-nitrobenzoic acid) (1 mM, 40% inhibition) [Priestia megaterium]; AgNO3 (1 mM, complete inhibition) [Priestia megaterium]; CuCl2 (1 mM, 97% inhibition) [Priestia megaterium]; cysteamine (1 mM, 25% inhibition) [Priestia megaterium]; HgCl2 (1 mM, complete inhibition) [Priestia megaterium]; KCN (1 mM, 68% inhibition) [Priestia megaterium]; NEM (1 mM, 15% inhibition) [Priestia megaterium]; p-chloromercuribenzoate (1 mM, 75% inhibition) [Priestia megaterium]; phenylhydrazine (1 mM, 84% inhibition) [Priestia megaterium]
Subunits: dimer (2 * 52000, SDS-PAGE) [Priestia megaterium]
Molecular weight: 52000 Da (2 * 52000, SDS-PAGE) [Priestia megaterium]; 98000 Da (gel filtration) [Priestia megaterium]
pH optimum: 6.5 [Priestia megaterium]; 7 (assay, decarboxylation) [Priestia megaterium]
pH range: 4-8.5 (pH 4.0: about 40% of maximal activity, pH 8.5: about 60% of maximal activity) [Priestia megaterium]
Temperature optimum: 30 °C (assay, decarboxylation) [Priestia megaterium]; 45 °C [Priestia megaterium]
pH stability: 6-9 (stable) [Priestia megaterium]
Thermal stability: 50 °C (pH 7.0, stable below) [Priestia megaterium]
Storage: -20°C, with dithiothreitol and glycerol, stable for 6 months [Priestia megaterium]

Wieser, M.; Fujii, N.; Yoshida, T.; Nagasawa T. Carbon dioxide fixation by reversible pyrrole-2-carboxylate decarboxylase from Bacillus megaterium PYR2910 (1998), Eur. J. Biochem., 257, 495-499.
Organisms: Priestia megaterium, Priestia megaterium PYR2910
Reaction and mechanism: pyrrole-2-carboxylate + H2O = pyrrole + HCO3- (the enzyme catalyses both the carboxylation and decarboxylation reactions. However, while bicarbonate is the preferred substrate for the carboxylation reaction, decarboxylation produces carbon dioxide) [Priestia megaterium]; pyrrole-2-carboxylate = pyrrole + CO2 (the enzyme catalyses both the carboxylation and decarboxylation reactions. However, while bicarbonate is the preferred substrate for the carboxylation reaction, decarboxylation produces carbon dioxide) [Priestia megaterium]
Substrates and products: no carboxylation of thiophene, furan, indole, 1-methylpyrrole, 1-(2-cyanethyl)pyrrole, pyrrolidine, pyrazine, pyridine, pyridine-4-carboxamide, imidazole, n-butylimidazole, 1,2,3-triazole, 1,2,4-triazole, 1,3,5-triazine and thiazole [Priestia megaterium, Priestia megaterium PYR2910]; pyrrole + HCO3- -> pyrrole-2-carboxylate + H2O (the enzyme catalyses both the carboxylation and decarboxylation reactions. However, while bicarbonate is the preferred substrate for the carboxylation reaction, decarboxylation produces carbon dioxide) [Priestia megaterium, Priestia megaterium PYR2910]; pyrrole-2-carboxylate -> pyrrole + CO2 (the enzyme catalyses both the carboxylation and decarboxylation reactions. However, while bicarbonate is the preferred substrate for the carboxylation reaction, decarboxylation produces carbon dioxide) [Priestia megaterium, Priestia megaterium PYR2910]
Metals and ions: Na2S2O5 (reducing agents in optimal concentrations of 20 mM or above are a prerequisite for high CO2 fixation turnovers, with dithiothreitol enhancing the carboxylation 16.2fold compared with a control without reducing agent, followed by ascorbate (15.5fold), Na2S2O5 (13.6fold) and 2-mercaptoethanol (7.2fold)) [Priestia megaterium]
Activators (+): 2-mercaptoethanol (reducing agents in optimal concentrations of 20 mM or above are a prerequisite for high CO2 fixation turnovers, with dithiothreitol enhancing the carboxylation 16.2fold compared with a control without reducing agent, followed by ascorbate (15.5fold), Na2S2O5 (13.6fold) and 2-mercaptoethanol (7.2fold)) [Priestia megaterium]; ascorbate (reducing agents in optimal concentrations of 20 mM or above are a prerequisite for high CO2 fixation turnovers, with dithiothreitol enhancing the carboxylation 16.2fold compared with a control without reducing agent, followed by ascorbate (15.5fold), Na2S2O5 (13.6fold) and 2-mercaptoethanol (7.2fold)) [Priestia megaterium]
Inhibitors (-): Pyrrole (substrate inhibition of carboxylation above 300 mM) [Priestia megaterium]
KM: 61 mM for Pyrrole (pH 5.5, 20°C) [Priestia megaterium]; 560 mM for HCO3- (pH 5.5, 20°C) [Priestia megaterium]
Function: physiological function (despite a strong reverse reaction, it is assumed that reversible pyrrole-2-carboxylate decarboxylase takes part in the catabolism of pyrrole-2-carboxylate due to a slow decrease of the decarboxylation product pyrrole under resting cells conditions and the non-physiologically high Km-value for HCO23, which is substantially above the concentrations of HCO23 that probably occur in vivo) [Priestia megaterium]
pH optimum: 5.5 (assay at, carboxylase reaction) [Priestia megaterium]; 7 (assay at, decarboxylase reaction) [Priestia megaterium]
Temperature optimum: 20 °C (assay at, carboxylase reaction) [Priestia megaterium]; 30 °C (assay at, decarboxylase reaction) [Priestia megaterium]

Wieser, M.; Yoshida, T.; Nagasawa, T. Microbial synthesis of pyrrole-2-carboxylate by Bacillus megaterium PYR2910 (1998), Tetrahedron Lett., 39, 4309-4310.
Organisms: Priestia megaterium, Priestia megaterium PYR2910
Substrates and products: pyrrole-2-carboxylate <=> pyrrole + CO2 (by addition of high amounts of bicarbonate, the reaction equilibrium is shifted towards pyrrole-2-carboxylate) [Priestia megaterium, Priestia megaterium PYR2910]